L-proline biosynthesis in Dictyoglomus thermophilum (strain ATCC 35947 / DSM 3960 / H-6-12)

Class: Amino-acid biosynthesis

Sub-pathway: L-glutamate 5-semialdehyde from L-glutamate
Step 1 of 2: Glutamate 5-kinase, gene proB (DICTH_0676), UniProt B5YDE1, EC 2.7.2.11
  L-glutamate + ATP = L-glutamyl 5-phosphate + ADP [RHEA:14877]
  Location: Cytoplasm
  Evidence for the pathway: by sequence model
Step 2 of 2: Gamma-glutamyl phosphate reductase, gene proA (DICTH_1187), UniProt B5YEQ8, EC 1.2.1.41
  L-glutamate 5-semialdehyde + phosphate + NADP(+) = L-glutamyl 5-phosphate + NADPH + H(+) [RHEA:19541]
  Location: Cytoplasm
  Evidence for the pathway: by sequence model
